Reaction: (S)-N-Methylsalsolinol [side 1] = (S)-N-Methylsalsolinol [side 2]
Mass and charge balanced. Transport between compartments.
Compounds:
- (S)-N-Methylsalsolinol (MNXM31861; chebi:88540), C11H15NO2, charge 0, SMILES C[C@H]1C2=C(C=C(O)C(O)=C2)CCN1C

The same reaction in each source database:
- BiGG: N-methylsalsolinol [extracellular] = N-methylsalsolinol [cytosol]
- BiGG: N-methylsalsolinol [model boundary] = N-methylsalsolinol [extracellular]
- VMH: N-methylsalsolinol [cytosol] => N-methylsalsolinol [extracellular]

Names: Facilitated Diffusion Through Uniport Oct2 into Extracellular Space; Exchange of N-Methylsalsolinol

Source identifiers: BiGG CE4890te2, BiGG EX_CE4890_e, VMH CE4890te2
MetaNetX MNXR155170
